Protein lipoylation via endogenous pathway in Escherichia coli O157:H7

Class: Protein modification

Sub-pathway: protein N(6)-(lipoyl)lysine from octanoyl-[acyl-carrier-protein]
Step 1 of 2: Octanoyltransferase, gene lipB (Z0775), UniProt P60721, EC 2.3.1.181
  octanoyl-[ACP] + L-lysyl-[protein] = N(6)-octanoyl-L-lysyl-[protein] + holo-[ACP] + H(+) [RHEA:17665]
  Location: Cytoplasm
  Evidence for the pathway: by sequence model
Step 2 of 2: Lipoyl synthase, gene lipA (Z0773), UniProt P60718, EC 2.8.1.8
  [[Fe-S] cluster scaffold protein carrying a second [4Fe-4S](2+) cluster] + N(6)-octanoyl-L-lysyl-[protein] + 2 oxidized [2Fe-2S]-[ferredoxin] + 2 S-adenosyl-L-methionine + 4 H(+) = [[Fe-S] cluster scaffold protein] + N(6)-[(R)-dihydrolipoyl]-L-lysyl-[protein] + 4 Fe(3+) + 2 hydrogen sulfide + 2 5'-deoxyadenosine + 2 L-methionine + 2 reduced [2Fe-2S]-[ferredoxin] [RHEA:16585]
  Cofactors: [4Fe-4S] cluster
  Location: Cytoplasm
  Function: Catalyzes the radical-mediated insertion of two sulfur atoms into the C-6 and C-8 positions of the octanoyl moiety bound to the lipoyl domains of lipoate-dependent enzymes, thereby converting the octanoylated domains into lipoylated derivatives.
  Evidence for the pathway: by sequence model
